Riboflavin biosynthesis in Saccharomyces cerevisiae (strain ATCC 204508 / S288c) (Baker's yeast)

Class: Cofactor biosynthesis

Member: 2,5-diamino-6-ribosylamino-4(3H)-pyrimidinone 5'-phosphate reductase, gene RIB7 (YBR153W), UniProt P33312, EC 1.1.1.302
  2,5-diamino-6-(1-D-ribitylamino)pyrimidin-4(3H)-one 5'-phosphate + NADP(+) = 2,5-diamino-6-(1-D-ribosylamino)pyrimidin-4(3H)-one 5'-phosphate + NADPH + H(+) [RHEA:27278]
  2,5-diamino-6-(1-D-ribitylamino)pyrimidin-4(3H)-one 5'-phosphate + NAD(+) = 2,5-diamino-6-(1-D-ribosylamino)pyrimidin-4(3H)-one 5'-phosphate + NADH + H(+) [RHEA:27274]

Sub-pathway: 2-hydroxy-3-oxobutyl phosphate from D-ribulose 5-phosphate
Step 1 of 1: 3,4-dihydroxy-2-butanone 4-phosphate synthase, gene RIB3 (YDR487C), UniProt Q99258, EC 4.1.99.12
  D-ribulose 5-phosphate = (2S)-2-hydroxy-3-oxobutyl phosphate + formate + H(+) [RHEA:18457] PMID:7559556
  Cofactors: Mg(2+), Mn(2+)
  Location: Cytoplasm. Nucleus. Mitochondrion intermembrane space
  Function: Catalyzes the conversion of D-ribulose 5-phosphate to formate and 3,4-dihydroxy-2-butanone 4-phosphate (Probable). Also has an unrelated function in expression of mitochondrial respiration (PubMed:12595523).

Sub-pathway: 5-amino-6-(D-ribitylamino)uracil from GTP
Step 1 of 4: GTP cyclohydrolase-2, gene RIB1 (YBL033C), UniProt P38066, EC 3.5.4.25
  GTP + 4 H2O = 2,5-diamino-6-hydroxy-4-(5-phosphoribosylamino)-pyrimidine + formate + 2 phosphate + 3 H(+) [RHEA:23704]
  Cofactors: Zn(2+)
Step 2 of 4: Bifunctional protein RIB2, gene RIB2 (YOL066C), UniProt Q12362, EC 5.4.99.28, 3.5.4.26
  uridine(32) in tRNA = pseudouridine(32) in tRNA [RHEA:42544] PMID:15466869
  2,5-diamino-6-hydroxy-4-(5-phosphoribosylamino)-pyrimidine + H2O + H(+) = 5-amino-6-(5-phospho-D-ribosylamino)uracil + NH4(+) [RHEA:21868] PMID:15466869
  Cofactors: Zn(2+)
  Location: Cytoplasm, cytosol
  Function: Responsible for synthesis of pseudouridine from uracil-32 in cytoplasmic transfer RNAs.
  Function: Involved in riboflavin biosynthesis. Converts 2,5-diamino-6-(ribosylamino)-4(3H)-pyrimidinone 5'-phosphate into 5-amino-6-(ribosylamino)-2,4(1H,3H)-pyrimidinedione 5'-phosphate.
  Evidence for the pathway: experimental (PMID:15466869)

Sub-pathway: riboflavin from 2-hydroxy-3-oxobutyl phosphate and 5-amino-6-(D-ribitylamino)uracil
Step 1 of 2: 6,7-dimethyl-8-ribityllumazine synthase, gene RIB4 (YOL143C), UniProt P50861, EC 2.5.1.78
  (2S)-2-hydroxy-3-oxobutyl phosphate + 5-amino-6-(D-ribitylamino)uracil = 6,7-dimethyl-8-(1-D-ribityl)lumazine + phosphate + 2 H2O + H(+) [RHEA:26152] PMID:8969176
  Location: Mitochondrion intermembrane space
  Evidence for the pathway: experimental (PMID:7559556, PMID:8969176)
Step 2 of 2: Riboflavin synthase, gene RIB5 (YBR256C), UniProt P38145, EC 2.5.1.9
  2 6,7-dimethyl-8-(1-D-ribityl)lumazine + H(+) = 5-amino-6-(D-ribitylamino)uracil + riboflavin [RHEA:20772] PMID:7814407
  Function: Catalyzes the dismutation of two molecules of 6,7-dimethyl-8-ribityllumazine, resulting in the formation of riboflavin and 5-amino-6-(D-ribitylamino)uracil.
  Evidence for the pathway: experimental (PMID:7814407)
